A lipid-related gene of Arabidopsis thaliana (LIPID MAPS Proteome Database).

EC Number: 2.3.1.75
Catalytic Activity: Acyl-CoA + a long-chain alcohol = CoA + a long-chain ester.
Function: Catalyzes the final step in the synthesis of long-chain linear esters (waxes). {ECO:0000250}.
Similarity: Belongs to the wax synthase family. {ECO:0000305}.
Subcellular Location: Membrane {ECO:0000305}; Multi-pass membrane protein {ECO:0000305}.
BioCyc pathways: cuticular wax biosynthesis; wax esters biosynthesis I
GO function: long-chain-alcohol O-fatty-acyltransferase activity (IEA)
GO process: lipid metabolic process (IEA)
GO component: integral component of membrane (IEA)
Domains: Wax synthase

This is AT5G55380, putative long-chain-alcohol O-fatty-acyltransferase 1 (Arabidopsis thaliana).